One subsystem of Human-GEM, a genome-scale metabolic model of Homo sapiens: 1 reaction.

1. tricosanoyl-CoA oxidation
   10 CoA + 10 FAD + 10 H2O + 10 NAD+ + tricosanoyl-CoA => 10 acetyl-CoA + 10 FADH2 + 10 H+ + 10 NADH + propanoyl-CoA  (peroxisome)
   Evidence: PMID 16756494

Subsystem: Beta oxidation of odd-chain fatty acids (peroxisomal)